A compound

Reactions:
GDP-mannose + Heteroglycan <=> GDP + this compound (R03769, EC 2.4.1.48)

This compound is 3-alpha-D-Mannosylheteroglycan.
KEGG compound C04098
Also called: 3-alpha-D-Mannosyl-heteroglycan

Cross-references:
PubChem: 6789
